Pathway figure: An example pathway
Paper: Integrating Genome and Functional Genomics Data to Reveal Perturbed Signaling Pathways in Ovarian Cancers. Songjian Lu, et al. AMIA Jt Summits Transl Sci Proc. 2012;2012:72-78. PMC3392049, Figure 3
Possible Homo sapiens genes, matched automatically to the figure's text: GSTP1, AR, PTEN, MDM2, LEF1, BCL2, RB1, E2F1

Caption: An example pathway. The shown ingenuity pathway (Prostate Cancer Signaling Pathway) overlaps significantly with the mutation-prone subnetwork corresponding to the expression module annotated by GO:0008285. The overlapping genes are shown as shaded nodes.
